# Ddx4 (DEAD box helicase 4)

Organism: Mus musculus
Source: PhosphoSitePlus regulatory sites

Modified sites with a known effect (1):
- K405 acetylation: RLMDIIGkEKIGLKQ | domain DEAD | function: molecular association, regulation | other binding: RNA (disrupted) | note: selective RNA-binding activity | PMID 22223882

Protein type: EC 3.6.4.13; Helicase
UniProt: Q61496
